p-tert-amylphenol
Rodentia, Comparative Toxicogenomics Database, MeSH C019566

Effects on cell and tissue processes:
- p-tert-amylphenol results in increased positive regulation of intracellular estrogen receptor signaling pathway, in Uterus (PMID 30192161)
